Pathway figure: Regulation of ACS protein stability by cytokinin and brassinosteroid
Paper: Regulation of ACS protein stability by cytokinin and brassinosteroid. Maureen Hansen, et al. Plant J. ;57(4):606-614. PMC2807401, F5

Caption: Cytokinin binds to AHK receptors, which auto-phosphorylate and subsequently transmit a phosphoryl group to the AHPs. The AHPs can then phosphorylate type B or type A ARRs. The type B ARR1, and perhaps other untested type B ARRs, act to prevent degradation of type 2 ACS, in a non-C-terminus-dependent manner. The type A ARRs negatively regulate ethylene biosynthesis, and also cytokinin signaling. The blocking arrow denotes negative feedback on cytokinin signaling, but not at a particular point in the cytokinin-signaling pathway. BR blocks degradation of type 2 ACS, presumably through receptor BRI1. PM denotes the plasma membrane; S in the ACS protein represents Ser461, a putative CDPK phosphorylation site.
